Pathway: dTTP biosynthesis
Organism: Staphylococcus aureus (strain COL)

Class: Pyrimidine metabolism

Member: Thymidylate synthase, gene thyA (SACOL1462), UniProt Q5HFZ6, EC 2.1.1.45
  dUMP + (6R)-5,10-methylene-5,6,7,8-tetrahydrofolate = 7,8-dihydrofolate + dTMP [RHEA:12104]
  Location: Cytoplasm
  Evidence for the pathway: by sequence model
